Reaction catalysed:
- (E)-caffeate + S-adenosyl-L-methionine = (E)-ferulate + S-adenosyl-L-homocysteine + H(+)
Rhea reactions: (E)-caffeate + S-adenosyl-L-methionine = (E)-ferulate + S-adenosyl-L-homocysteine + H(+) (RHEA:20225)
Pathways recorded on its proteins:
- Aromatic compound metabolism; phenylpropanoid biosynthesis (20)
- Flavonoid metabolism; quercetin degradation (2)
- Aromatic compound metabolism; melatonin biosynthesis; melatonin from serotonin (1)

Swiss-Prot proteins (22 in 19 organisms):
- Ammi majus (Bishop's weed): COMT (Q6T1F5)
- Arabidopsis thaliana (Mouse-ear cress): OMT1 (Q9FK25)
- Capsicum annuum (Capsicum pepper): COMT (Q9FQY8)
- Capsicum chinense (Scotch bonnet) (Bonnet pepper): COMT (O81646)
- Catharanthus roseus (Madagascar periwinkle) (Vinca rosea): COMT1 (Q8W013)
- Clarkia breweri (Fairy fans) (Eucharidium breweri): COMT (O23760)
- Coffea canephora (Robusta coffee): COMT (Q8LL87)
- Eucalyptus globulus (Tasmanian blue gum): COMT1 (Q9SWC2)
- Eucalyptus gunnii (Cider gum): OMT (P46484)
- Medicago sativa (Alfalfa): P28002
- Ocimum basilicum (Sweet basil): COMT1 (Q9XGW0), COMT2 (Q9XGV9)
- Oryza sativa subsp. japonica (Rice): COMT (Q6ZD89)
- Populus kitakamiensis (Aspen) (Populus sieboldii x Populus grandidentata): HOMT1 (Q43046), HOMT3 (Q43047)
- Populus tremuloides (Quaking aspen): OMT1 (Q00763), OMT2 (Q41086)
- Prunus dulcis (Almond) (Amygdalus dulcis): COMT1 (Q43609)
- Rosa chinensis (China rose): COMT1 (Q8GU25)
- Saccharum officinarum (Sugarcane): COMT (O82054)
- Zea mays (Maize): COMT (Q06509)
- Zinnia elegans (Garden zinnia) (Zinnia violacea): Q43239

This is EC 2.1.1.68, caffeate O-methyltransferase.
Class: Transferases (EC 2.-.-.-) > Transferring one-carbon groups (EC 2.1.-.-) > Methyltransferases (EC 2.1.1.-)
Comments:
- 3,4-dihydroxybenzaldehyde and catechol can act as acceptor, more slowly.
